Olig2: innate immunity interactions
Curated in InnateDB. Organism: Mus musculus.

- Dnajc2 interacts with Olig2 (physical association; Olig2 dna). chromatin immunoprecipitation assay, embryonic stem cell, embryo, PMID 25361733